LRRC34 (Homo sapiens): relations recorded in Comparative Toxicogenomics Database
Gene-to-gene relations here were derived automatically, often by joining two papers through a shared chemical. They need not mean that one gene acts on the other.

LRRC34 has its expression controlled by NOG [PMID 27188386].
LRRC34 is affected by Copper [PMID 20971185]; S-(1,2-dichlorovinyl)-L-cysteine [PMID 35811015]; all-trans-retinoic acid [PMID 23724009, 33167477]; benzo[a]pyrene [PMID 27901495]; bisphenol A [PMID 31601247]; cadmium atom [PMID 24376830]; carbamazepine [PMID 25979313]; dorsomorphin [PMID 27188386]; fulvestrant [PMID 31601247]; lipopolysaccharide [PMID 35811015]; mercury dibromide [PMID 26272509, 27188386]; methylmercury chloride [PMID 28001369]; nickel atom [PMID 24768652]; p-chloromercuribenzoic acid [PMID 26272509, 27188386]; phenylmercury acetate [PMID 26272509, 27188386]; rotenone [PMID 29955902]; temozolomide [PMID 31758290]; trichostatin A [PMID 24935251, 26272509, 27188386]; valproic acid [PMID 21427059, 23179753, 24383497, 24935251, 26272509, 27188386 and 1 more].